# 4alpha-Carboxy-5alpha-cholesta-8,24-dien-3beta-ol
KEGG compound C22112

## Properties
Formula: C28H44O3
Exact mass: 428.329
Mol weight: 428.6472

## Reactions
4alpha-Methylzymosterol + 6 Ferrocytochrome b5 + 3 Oxygen + 6 H+ <=> 4alpha-Carboxy-5alpha-cholesta-8,24-dien-3beta-ol + 6 Ferricytochrome b5 + 4 H2O (R12403, EC 1.14.18.9)
4alpha-Carboxy-5alpha-cholesta-8,24-dien-3beta-ol + NADP+ <=> Zymosterone + NADPH + H+ + CO2 (R12404, EC 1.1.1.170)

## Pathways
Steroid biosynthesis (map00100)
Metabolic pathways (map01100)
Biosynthesis of secondary metabolites (map01110)

## Modules
Cholesterol biosynthesis, FPP => cholesterol (M00101)
Ergocalciferol biosynthesis, FPP => ergosterol/ergocalciferol (M00102)

## Classification
Lipids > ST  Sterol lipids > ST01 Sterols > ST0101 Cholesterol and derivatives

## Cross-references
PubChem: 405226304
LIPIDMAPS: LMST01010152
